closthioamide biosynthetic gene cluster from Ruminiclostridium cellulolyticum H10 (MIBiG BGC0001891)

Organism: Ruminiclostridium cellulolyticum H10 (NCBI taxon 394503)
Biosynthetic class: other
Locus: CP001348.1, positions 3804343-3815207
Annotation: completeness unknown, quality questionable.

Compounds
- closthioamide: C29H38N6O2S6, 694.1381 Da; SMILES C1=CC(=CC=C1C(=S)NCCC(=S)NCCC(=S)NCCCNC(=S)CCNC(=S)CCNC(=S)C2=CC=C(C=C2)O)O; database ids pubchem:135937227

Genes, in cluster order
- Ccel_3250 (ACL77539.1): aldo/keto reductase. predicted role: biosynthetic, additional
- Ccel_3251 (ACL77540.1): conserved hypothetical protein
- Ccel_3252 (ACL77541.1): AMP-dependent synthetase and ligase. predicted role: biosynthetic; domain order AMP-binding
- Ccel_3253 (ACL77542.1): hypothetical protein. predicted role: biosynthetic; domain order PP-binding
- Ccel_3254 (ACL77543.1): hypothetical protein
- Ccel_3255 (ACL77544.1): Orn/DAP/Arg decarboxylase 2. predicted role: biosynthetic; domains Orn_Arg_deC_N, Orn_DAP_Arg_deC
- Ccel_3256 (ACL77545.1): phosphopantetheine-binding. predicted role: biosynthetic; domain order PP-binding
- Ccel_3257 (ACL77546.1): hypothetical protein. predicted role: biosynthetic; domains ATP-grasp, ATP-grasp_3
- Ccel_3258 (ACL77547.1): conserved hypothetical protein
- Ccel_3259 (ACL77548.1): aminotransferase class-III. predicted role: biosynthetic, additional; domain order Aminotran_3
- Ccel_3260 (ACL77549.1): protein of unknown function DUF98. predicted role: biosynthetic; domains DUF98

References: doi:10.1002/anie.201807970